Fatty acid biosynthesis in Acidithiobacillus ferrooxidans (strain ATCC 23270 / DSM 14882 / CIP 104768 / NCIMB 8455) (Ferrobacillus ferrooxidans (strain ATCC 23270))

Class: Lipid metabolism

Member: Acyl carrier protein, gene acpP (AFE_1909), UniProt B7JC10
  Location: Cytoplasm
  Function: Carrier of the growing fatty acid chain in fatty acid biosynthesis.
  Evidence for the pathway: by sequence model
